A compound

Properties:
* Formula: C36H64N8O17
* Exact mass: 880.4389
* Mol weight: 880.9368

The compound described above: Glycopeptide
KEGG compound C00528

Cross-references:
* PubChem: 3811
* ChEBI: 141615
* NIKKAJI: J2.729.651C
